kinesin family member 4
KEGG ortholog K10395
Symbol: KIF4

Pathways
Motor proteins (map04814)

Diseases
X-linked intellectual developmental disorder (H00480)
Taurodontism, microdontia, and dens invaginatus (H03055)

Functional classification
KEGG Orthology (KO) > Brite Hierarchies > Protein families: signaling and cellular processes > Cytoskeleton proteins
Cytoskeleton proteins > Eukaryotic cytoskeleton proteins > Microtubules > Tubulin-binding proteins > Kinesins

Genes in model organisms
Homo sapiens (human): KIF4A, KIF4B
Mus musculus (house mouse): Kif4
Drosophila melanogaster (fruit fly): Klp3A
Rattus norvegicus (rat): Kif4a
Danio rerio (zebrafish): kif4

Cross-references
GO: 0003777

References
Oh S et al. Identification of the human homologue of mouse KIF4, a kinesin superfamily motor protein. Biochim Biophys Acta 1493:219-24 (2000) doi:10.1016/s0167-4781(00)00151-2
